LINC00365 (Homo sapiens): relations recorded in Comparative Toxicogenomics Database

LINC00365 is affected by sodium arsenite [PMID 34032870].